MNXR100156: Beta-glucuronidase, lysosomal

Reaction: D-glucuronate (MNXM1105765) + Heparan sulfate, degradation product 10 (MNXM11754) = Heparan sulfate, degradation product 9 (MNXM11777) + H2O (WATER)
Not balanced or not checked.

The same reaction in each source database:
- BiGG GLCAASE1ly (Beta-glucuronidase, lysosomal): D-Glucuronate + Heparan sulfate, degradation product 10 = H2O H2O + Heparan sulfate, degradation product 9
